Triacylglycerol metabolism (SEED subsystem)

A scenario is the conversion of a defined substrate into a defined product. Each reaction list is pooled over the scenarios named above it and their alternative paths, so a single conversion may use only some of its reactions.

Scenarios: Phosphatidylcholine to Glycerophosphocholine (2 paths); Phosphatidylethanolamine to Glycerophosphoethanolamine (2 paths); Triacylglycerol to Glycerol
  H2O + Phosphatidylethanolamine <=> Carboxylic acid + L-2-Lysophosphatidylethanolamine (EC 3.1.1.4)
  H2O + L-2-Lysophosphatidylethanolamine <=> Carboxylic acid + Glycerophosphoethanolamine (EC 3.1.1.5)
  H2O + Phosphatidylethanolamine <=> Carboxylic acid + L-1-Lysophosphatidylethanolamine (EC 3.1.1.32)
  H2O + L-1-Lysophosphatidylethanolamine <=> Carboxylic acid + Glycerophosphoethanolamine (EC 3.1.1.5)
  CoA + Triglyceride <=> 1,2-Diacyl-sn-glycerol + Acyl-CoA (EC 2.3.1.20)
  H2O + 1,2-Diacyl-sn-glycerol <=> Carboxylic acid + Glyceride (EC 3.1.1.3, 3.1.1.79)
  H2O + Glyceride <=> Carboxylic acid + Glycerol (EC 3.1.1.23, 3.1.1.79)
  H2O + Lecithin <=> 2-Lysolecithin + Fatty acid (EC 3.1.1.4)
  H2O + 2-Lysolecithin <=> Carboxylic acid + Glycerophosphocholine (EC 3.1.1.5)
  H2O + Lecithin <=> 3-Lysolecithin + Fatty acid (EC 3.1.1.32)
  H2O + 3-Lysolecithin <=> Glycerophosphocholine + Fatty acid (EC 3.1.1.5)
  H2O + Triglyceride <=> Fatty acid + 1,2-Diacyl-sn-glycerol (EC 3.1.1.3)
  ATP + H+ + Glyceride <=> ADP + 1-Acyl-sn-glycerol 3-phosphate (EC 2.7.1.94)
  Glyceride + Acyl-CoA <=> CoA + 1,2-Diacyl-sn-glycerol (EC 2.3.1.22)
  Glyceride + Dehydroacyl-CoA <=> CoA + 1,2-Diacyl-sn-glycerol (EC 2.3.1.22)